# cholesterol:oxygen oxidoreductase (side-chain-cleaving)
KEGG reaction R01454

## Equation
Cholesterol + Oxygen + 2 H+ + 2 Reduced adrenal ferredoxin <=> 20alpha-Hydroxycholesterol + H2O + 2 Oxidized adrenal ferredoxin

## Compounds
* H2O (C00001, H2O)
* Oxygen (C00007, O2)
* H+ (C00080, H)
* Cholesterol (C00187, C27H46O)
* Reduced adrenal ferredoxin (C00662)
* Oxidized adrenal ferredoxin (C00667)
* 20alpha-Hydroxycholesterol (C05500, C27H46O2)

## Substrate-product pairs
* Cholesterol / 20alpha-Hydroxycholesterol (RC00521)

## Pathways
* Steroid hormone biosynthesis (map00140)
* Metabolic pathways (map01100)

## Modules
* Steroid hormone biosynthesis, cholesterol => pregnenolone => progesterone (M00107)

## Enzymes
* cholesterol monooxygenase (side-chain-cleaving) (EC 1.14.15.6)

## Orthologs
* cholesterol monooxygenase (side-chain-cleaving) (CYP11A, K00498): human CYP11A1

## Comment
* the first step of three-step reaction (see R02724, R01454+R04854+R03933)
